Reaction class: C1x-C5x:*-O5x:C1y+C2y-C1y+C2y
KEGG reaction class RC01991 (atom-type changes at the reaction centre, the different atoms and the matched atoms)

Substrate-product pairs:
* Zeaxanthin / Adonixanthin
* Astaxanthin / Adonixanthin
* beta-Cryptoxanthin / 3-Hydroxyechinenone
* Myxol / 4-Ketomyxol
* (3R,2'S)-Myxol 2'-alpha-L-fucoside / (3S,2'S)-4-Ketomyxol 2'-alpha-L-fucoside
* 3'-Hydroxyechinenone / Phoenicoxanthin

Reactions:
* Myxol <=> 4-Ketomyxol (R07549)
* (3R,2'S)-Myxol 2'-alpha-L-fucoside + 2 Reduced acceptor + 2 Oxygen <=> (3S,2'S)-4-Ketomyxol 2'-alpha-L-fucoside + 2 Acceptor + 3 H2O (R07557)
* beta-Cryptoxanthin + 2 Reduced acceptor + 2 Oxygen <=> 3-Hydroxyechinenone + 2 Acceptor + 3 H2O (R07565)
* 3'-Hydroxyechinenone + 2 Reduced acceptor + 2 Oxygen <=> Phoenicoxanthin + 2 Acceptor + 3 H2O (R07566)
* Zeaxanthin + 2 Reduced acceptor + 2 Oxygen <=> Adonixanthin + 2 Acceptor + 3 H2O (R07571)
* Adonixanthin + 2 Reduced acceptor + 2 Oxygen <=> Astaxanthin + 2 Acceptor + 3 H2O (R07573)

Pathways:
* Carotenoid biosynthesis (rn00906)
* Biosynthesis of secondary metabolites (rn01110)

Orthologs:
* beta-carotene/zeaxanthin 4-ketolase [EC:1.14.99.63 1.14.99.64] (K09836)
